MNXR106323: Utilized transport

Reaction: (R)-carnitine (MNXM1105737) [side 1] + (9Z,12Z,15Z)-octadecatrienoate (MNXM1108303) [side 2] = (R)-carnitine (MNXM1105737) [side 2] + (9Z,12Z,15Z)-octadecatrienoate (MNXM1108303) [side 1]
Mass and charge balanced. Transport between compartments.
Compounds:
- (R)-carnitine (MNXM1105737; chebi:16347), C7H15NO3, charge 0, SMILES C[N+](C)(C)C[C@H](O)CC(=O)[O-]
- (9Z,12Z,15Z)-octadecatrienoate (MNXM1108303; chebi:32387), C18H29O2, charge -1, SMILES CC/C=C\C/C=C\C/C=C\CCCCCCCC(=O)[O-]

The same reaction in each source database:
- BiGG r2513 (Utilized transport): Alpha-Linolenic acid, C18:3, n-3 [cytosol] + L-Carnitine [endoplasmic reticulum] = L-Carnitine [cytosol] + Alpha-Linolenic acid, C18:3, n-3 [endoplasmic reticulum]
